# Toonacilin
KEGG compound C08785

[Properties]
- Formula: C31H38O9
- Exact mass: 554.2516
- Mol weight: 554.63

[Classification]
- Phytochemical compounds > Terpenoids > Triterpenoids (C30) > Limonoids

[Cross-references]
- CAS: 66610-71-7
- PubChem: 10978
- KNApSAcK: C00003733
- NIKKAJI: J152.130F
